Upstream of mTOR: classical and non-classical inputs
Aging and energetics’ ‘Top 40’ future research opportunities 2010-2013. David B. Allison, et al. F1000Res. 2014;3:219. PMC4197746, F1

a | Growth factors such as insulin stimulate PI3K to generate phosphatidylinositol-3,4,5-triphosphate (PtdIns(3,4,5)P 3), which promotes the phosphorylation (P) of AKT at Thr308 by phosphoinositide-dependent kinase 1 (PDK1). AKT phosphorylates tuberous sclerosis complex 2 (TSC2) on multiple sites to inhibit its GTPase-activating protein (GAP) activity for the small GTPase RAS homologue enriched in brain (RHEB). GTP-loaded RHEB then activates mammalian TOR complex 1 (mTORC1). Growth factors also stimulate mTORC2 by promoting its association with ribosomes in a PI3K-dependent manner. b | Amino acids stimulate mTORC1 by promoting the conversion of RAS-related GTP-binding protein (RAG) heterodimers to the active conformation, in which RAGA or RAGB is loaded with GTP and RAGC or RAGD is loaded with GDP. c | In response to low energy (high AMP/ATP ratio), AMP-activated protein kinase (AMPK) phosphorylates regulatory-associated protein of mTOR (RAPTOR) at Ser792 and TSC2 at Ser1387, leading to the inhibition of mTORC1. d | During the inhibition of the Hippo pathway component large tumour suppressor homologue (LATS) kinase, hypophosphorylated Yes-associated protein (YAP) translocates to the nucleus and promotes the expression of the microRNA miR-29. miR-29 targets PTEN mRNA and inhibits PTEN translation, which leads to increased levels of PtdIns(3,4,5)P 3 and the activation of both mTORC1 and mTORC2. Dashed arrows represent translocation of the molecule. e | Glycogen synthase kinase 3β (GSK3β) activates the TSC complex by phosphorylating TSC2 at Ser1379 and Ser1383. Phosphorylation of these two residues requires priming by AMPK-dependent phosphorylation of Ser1387. WNT signalling inhibits GSK3β and the TSC complex, and thus activates mTORC1. mTORC2 is activated by WNT in a manner dependent on the small GTPase RAC1. Proteins shown in green promote mTOR activity or their activity is promoted by mTOR. Proteins shown in red inhibit mTOR activity or their activity is inhibited by mTOR. Phosphorylation depicted in yellow is an activation signal and phosphorylation depicted in orange is an inhibitory signal. 4E-BP, eIF4E-binding protein; APC, adenomatous polyposis coli; GPCR, G protein-coupled receptor; GRB10, growth factor receptor-bound protein 10; IGF, insulin-like growth factor 1;IRS1, insulin receptor substrate 1; LRP, low-density lipoprotein receptor-related protein; mLST8, mammalian lethal with SEC thirteen 8; RICTOR, rapamycin-insensitive companion of mTOR; S6K, ribosomal S6 kinase; SIN1, SAPK-interacting 1; TBC1D7, TBC1 (TRE2–BUB2–CDC16) domain family member 7; ULK1, UNC-51-like kinase 1.This figure has been reproduced with kind permission from Shimobayashi M, Hall M. Making new contacts: the mTOR network in metabolism and signalling crosstalk. Nature Reviews Molecular Cell Biology 2014;15:155–162.

Automatic matches of the figure's words to Homo sapiens gene names (unchecked): LRP6, LRP5, IRS1, GRB10, RAC1, PTEN, PDK1, MLST8, APC, MTOR, GSK3B, RICTOR, TSC2, TSC1, TBC1D7, RHEB, ULK1
